Kinetic measurements of one enzymatic reaction
Escherichia coli: acetylornithine deacetylase (EC 3.5.1.16), argE (P23908). Source: Mechanistic analysis of the argE-encoded N-acetylornithine deacetylase (PMID 10684608).
  - forward direction; rate law Michaelis-Menten; recombinant; pH 7, 25 °C; kcat 130 ± 6 s^-1, concentration(N2-Acetyl-L-ornithine) 0 to 0.05 M, kcat/Km(N2-Acetyl-L-ornithine) 5.2e+04 M^-1 s^-1, Km(N2-Acetyl-L-ornithine) 0.0025 ± 0.0003 M
  - forward direction; activated by Co2+; rate law Michaelis-Menten; recombinant; pH 7, 25 °C; kcat 1100 ± 20 s^-1, kcat/Km(N2-Acetyl-L-ornithine) 8.5e+05 M^-1 s^-1, Km(N2-Acetyl-L-ornithine) 0.0013 ± 0.0001 M, concentration(Co2+) 0.0001 M, concentration(N2-Acetyl-L-ornithine) 0 to 0.05 M
  - forward direction; inhibited by Cd2+; rate law Michaelis-Menten; recombinant; pH 7, 25 °C; Km(N2-Acetyl-L-ornithine) 0.0038 ± 0.0005 M, concentration(Cd2+) 0.0001 M, kcat 92 ± 6 s^-1, concentration(N2-Acetyl-L-ornithine) 0 to 0.05 M, kcat/Km(N2-Acetyl-L-ornithine) 2.4e+04 M^-1 s^-1
  - forward direction; rate law Michaelis-Menten; recombinant; pH 7, 25 °C; kcat/Km(N2-Acetyl-L-ornithine) 5e+04 M^-1 s^-1, concentration(Mg2+) 0.0001 M, Km(N2-Acetyl-L-ornithine) 0.0022 ± 0.0003 M, kcat 110 ± 7 s^-1, concentration(N2-Acetyl-L-ornithine) 0 to 0.05 M
  - forward direction; rate law Michaelis-Menten; recombinant; pH 7, 25 °C; concentration(N2-Acetyl-L-ornithine) 0 to 0.05 M, Km(N2-Acetyl-L-ornithine) 0.0013 ± 0.0001 M, kcat/Km(N2-Acetyl-L-ornithine) 8.5e+04 M^-1 s^-1, concentration(Ni2+) 0.0001 M, kcat 110 ± 4 s^-1
  - forward direction; cofactor Zn2+; rate law Michaelis-Menten; recombinant; pH 7, 25 °C; kcat/Km(N2-Acetyl-L-ornithine) 4e+04 M^-1 s^-1, Km(N2-Acetyl-L-ornithine) 0.0072 ± 0.0009 M, concentration(Zn2+) 0.0001 M, kcat 290 ± 20 s^-1, concentration(N2-Acetyl-L-ornithine) 0 to 0.05 M
  - forward direction; cofactor Co2+; rate law Competitive product inhibition; recombinant; pH 7, 25 °C; Ki(L-Ornithine) 0.00067 M, concentration(N2-Acetyl-L-ornithine) 0 to 0.05 M, kcat 1100 ± 20 s^-1, Km(N2-Acetyl-L-ornithine) 0.0013 ± 0.0001 M, concentration(Co2+) 0.0001 M
  - forward direction; cofactor Co2+; rate law Competitive product inhibition; recombinant; pH 7, 25 °C; concentration(N2-Acetyl-L-ornithine) 0 to 0.05 M, concentration(Co2+) 0.0001 M, kcat 1100 ± 20 s^-1, Km(N2-Acetyl-L-ornithine) 0.0013 ± 0.0001 M, Ki(Acetate) 0.013 M
  - forward direction; inhibited by F-; cofactor Co2+; rate law Uncompetitive inhibition; recombinant; pH 7, 25 °C; concentration(F-) 0 to 0.016 M, concentration(Co2+) 0.0001 M, Km(N2-Acetyl-L-ornithine) 0.0013 ± 0.0001 M, Ki(F-) 0.0034 ± 0.0001 M, concentration(N2-Acetyl-L-ornithine) 0 to 0.05 M, kcat 1100 ± 20 s^-1
Escherichia coli: acetylornithine deacetylase (EC 3.5.1.16), argE (P23908). Source: argE-encoded N-acetyl-L-ornithine deacetylase from Escherichia coli contains a dinuclear metalloactive site (PMID 16201833).
  - forward direction; cofactor Zn2+; rate law Michaelis-Menten; recombinant; pH 7.5, 25 °C; kcat 1600 s^-1, kcat/Km(N2-Acetyl-L-ornithine) 2e+06 M^-1 s^-1, Kd(Zn2+) 5.1e-05 M, Km(N2-Acetyl-L-ornithine) 0.0008 M, Kd(Zn2+) 2.7e-06 M
  - forward direction; cofactor Co2+; rate law Michaelis-Menten; recombinant; pH 7.5, 25 °C; kcat/Km(N2-Acetyl-L-ornithine) 3.2e+06 M^-1 s^-1, Kd(Co2+) 4e-07 M, kcat 3800 s^-1, Kd(Co2+) 0.000153 M, Km(N2-Acetyl-L-ornithine) 0.0012 M
Thermus thermophilus: acyl-lysine deacylase (EC 3.5.1.17), lysK (Q8VUS5). Source: Characterization of a lysK gene as an argE homolog in Thermus thermophilus HB27 (PMID 11852094).
  - forward direction; recombinant; pH 7, 60 °C; concentration(unknown compound) 0.002 mg/ml, concentration(N2-Acetyl-L-ornithine) 0.0002 to 0.0006 M, Km(N2-Acetyl-L-ornithine) 0.0005 ± 0.0001 M, kcat 28.1 ± 3.4 s^-1, kcat/Km(N2-Acetyl-L-ornithine) 5.3e+04 M^-1 s^-1

Reaction: H2O + N2-Acetyl-L-ornithine <-> Acetate + L-Ornithine (SABIO-RK)